Naphthalene Degradation

ModelSEED biochemistry holds 10 reactions in this class.

Broader classes: Aromatic Compound Degradation; Degradation/Utilization/Assimilation

Pathways whose reactions all fall in this class (2):
- naphthalene degradation (aerobic) (6 reactions)
- naphthalene degradation (anaerobic) (4 reactions)